MNXR115476: SpoIVB peptidase

Reaction: a SpoIVB peptidase Precursor + H2O = a SpoIVB peptidase
Not balanced or not checked.
EC numbers: 3.4.21.116 (SpoIVB peptidase)

The same reaction in each source database:
- MetaCyc 3.4.21.116-RXN: H2O + a SpoIVB peptidase Precursor => a SpoIVB peptidase
- ModelSEED rxn46718: H2O + SpoIVB-peptidase-precursors = SpoIVB-peptidases
